S15 regulon
Streptococcus mitis B6, RegPrecise 3

Biological process: Ribosome biogenesis
Regulator family: RF00114
Regulog: S15 - Streptococcaceae
Regulator type: RNA regulatory element
Size: 1 genes in 1 operons
Method: comparative genomics reconstruction; positions are relative to the first gene's start codon

Regulated operons:
- rpsO. Element: TTGGTTACAGGCATG... at -59 (score 27.4). Genes: rpsO (smi_0656): SSU ribosomal protein S15p (S13e).
